ModelSEED model template for Gram-positive bacteria, version 7. Each reaction is followed by the functional roles that bring it into a model.

DDT <=> H+ + Cl- + DDE (rxn03116; conditional)
O2 + DDE => 1,1-Dichloro-2-(dihydroxy-4'-chlorophenyl)-2-(4'- chlorophenyl)ethylene (rxn03772; gapfilling)
O2 + 1,1-Dichloro-2-(dihydroxy-4'-chlorophenyl)-2-(4'- chlorophenyl)ethylene => H+ + 6-Oxo-2-hydroxy-7-(4'-chlorophenyl)-3,8,8-trichloroocta-2E,4E,7E- trienoate (rxn03569; gapfilling)
H2O + 6-Oxo-2-hydroxy-7-(4'-chlorophenyl)-3,8,8-trichloroocta-2E,4E,7E- trienoate <=> H+ + 2-(4'-Chlorophenyl)-3,3-dichloropropenoate + 2-Hydroxy-3-chloropenta-2,4-dienoate (rxn06905; conditional)
NAD + cis-2,3-Dihydrodiol DDT <=> NADH + H+ + 2,3-Dihydroxy DDT (rxn03567; conditional)
NADP + cis-2,3-Dihydrodiol DDT <=> NADPH + H+ + 2,3-Dihydroxy DDT (rxn03568; conditional)
O2 + 2,3-Dihydroxy DDT => H+ + 6-Oxo-2-hydroxy-7-(4'-chlorophenyl)-3,8,8,8-tetrachloroocta-2E,4E- dienoate (rxn03570; gapfilling)
CO2 + DDM <=> H+ + DDA (rxn03677; conditional)
DDD <=> H+ + Cl- + DDMU (rxn03685; conditional)
DDMS <=> H+ + Cl- + DDNU (rxn03686; conditional)
DDOH <=> H2O + DDNU (rxn03775; gapfilling)
H2O + DDMS <=> H+ + Cl- + DDOH (rxn03774; gapfilling)

Name of this pathway: DDT degradation